Organism: Bacteria and Archaea
Source: COG database 2024

Orthologous groups:
- Tdh: Threonine dehydrogenase or related Zn-dependent dehydrogenase (COG1063; category amino acid transport and metabolism, general function prediction only; PDB 4A2C)
- XylB: Sugar (pentulose or hexulose) kinase (COG1070; category carbohydrate transport and metabolism; PDB 4C23)
- CutB: Aldehyde, CO, or xanthine dehydrogenase, FAD-binding subunit (COG1319; category energy production and conversion; PDB 5Y6Q)
- CoxL: Aldehyde, CO or xanthine dehydrogenase, Mo-binding subunit (COG1529; category energy production and conversion; PMID 10095793; PDB 1DGJ)
- GlxK: Glycerate kinase (COG1929; category carbohydrate transport and metabolism; PDB 1TO6)
- CutS: Aldehyde, CO, or xanthine dehydrogenase, Fe-S subunit, CoxS/CutS family (COG2080; category energy production and conversion; PMID 21175741; PDB 1FFU)
- BetA: Choline dehydrogenase or related flavoprotein (COG2303; category lipid transport and metabolism, general function prediction only; PDB 1B4V)
- GckA: Glycerate-2-kinase (COG2379; category carbohydrate transport and metabolism; PMID 18156253; PDB 1X3L)
- GntK: Gluconate kinase (COG3265; category carbohydrate transport and metabolism; PDB 1KO4)
- YvrE: Sugar lactone lactonase YvrE (COG3386; category carbohydrate transport and metabolism; PDB 1E1A)
- RspA: L-alanine-DL-glutamate epimerase or related enzyme of enolase superfamily (COG4948; category cell wall/membrane/envelope biogenesis, general function prediction only; PDB 1BKH)

Pathway or functional system: Non-phosphorylated Entner-Doudoroff pathway
